Trichloroethylene (part 1 of 3)
Rattus norvegicus, Comparative Toxicogenomics Database, MeSH D014241

Trichloroethylene results in increased expression of mRNA:
- 2010106E10Rikl, 4930438A08Rikl, 6430548M08Rikl, A4gnt, Aadac, Aadat, Aars1, Aatk, Abat, Abca1, Abca14, Abca4, Abca5, Abca8, Abcb11, Abcb1a, Abcb1b, Abcb4, Abcb6, Abcc12, Abcc2, Abcc4, Abcc6, Abcc8, Abcg2, Abcg5, Abhd1, Abhd14a, Abhd16b, Abhd4, Abhd5, Abi3, Ablim2, Abo, Abtb2, Abtb3, Acad10, Acad11, Acbd4, Acer1, Acod1, Acot13, Acot6, Acoxl, Acsl1, Acsm4, Acss2, Actg2, Actl11, Actl7b, Actn2, Actn3, Actr3b, Actrt3, Adam11, Adam22, Adam32, Adam3, Adam7, Adam8, Adamts1, Adamts13, Adamts14, Adamts4, Adamts8, Adamtsl2, Adat1, Adck2, Adcy2, Adcy7, Add2, Adgrd1, Adgrf3, Adgrg1, Adgrg6, Adgrl3, Adh7, Adhfe1, Adm, Ado, Adora1, Adora2a, Adora2b, Adora3, Adpgk, Adprhl1, Adra1a, Adra2a, Adra2b, Adra2c, Adrb1, Adrb2, Adss1, Adtrp, Aen, Afg2a, Agap1, Agmat, Auh, Agpat2, Agr2, Ahi1, Aif1, Aifm3, Aig1, Aim2, Aire, Ak9, Akap6, Akna, Akr1b10, Akr1b15, Akr1c12l1, Akr1c2, Akr1c8, Akr1e2, Akr7a2, Akt1s1, Aldh1l1, Aldh3b1, Aldh8a1, Alg1, Alg2, Alg3, Alkbh2, Alox12e, Aloxe3, Alpk1, Alx1, Alx4, Amacr, Amn, Ampd3, Amy1, Amz1, Angel1, Angptl4, Angptl6, Angptl8, Ank1, Ank2, Ankdd1a, Ankef1, Ankh, Ankmy1, Ankrd13d, Ankrd24, Ankrd33, Ankrd34b, Ankrd55, Ankrd6 (PMID 33387578)
- Ankrd63, Ankrd65, Ankrd66, Ankrd9, Anks4b, Anks6, Ano10, Ano2, Ano3, Aoc1, Aoc3, Aox1, Ap3b2, Apba1, Apc2, Apcdd1, Aph1b, Apobec1, Apoc2, Apoc3, Apof, Apoh, Apol2, Apold1, Apom, Apon, Aptx, Aqp11, Ar, Arhgap20, Arhgap25, Arhgap27, Arhgap32, Arhgap42, Arhgap8, Arhgef10l, Arhgef16, Arhgef2, Arhgef33, Arid3c, Arid5a, Arl11, Arl14, Arl14epl, Arl4a, Arl5c, Armc12, Armc7, Armh1, Arrb2, Arrdc3, Arsl, Arsi, Art3, Art4, Artn, Asah2, Asb1, Asb11, Asb9, Ascl1, Ascl2, Asgr1, Asic3, Asic4, Aspg, Asphd1, Aspn, Aspscr1, Atf3, Atf4, Atf5, Atf6, Atg10, Atg13, Atg16l2, Atg9b, Atoh1, Atp12a, Atp1a3, Atp1a4, Atp1b2, Atp2a3, Atp2c2, Atp6ap1l, Atp6v0a1, Atp6v0a4, Atp6v1d, Atp6v1e2, Atp7b, Atp8a1, Atp8a2, Atp8b3, Atp8b5, Aup1, Auts2, Avpr1a, Avpr1b, B3galt1, B3gat3, B3gnt3, B3gnt4, B3gnt6, Qtgal, B4galnt1, B4galt3, Bach1, Baiap2, Baiap2l2, Baiap3, Barhl1, Barx2, Batf3, Bax, Bcan, Bcat1, Bcl2, Bcl2a1, Bcl2l1, Bcl2l14, Bcl6, Bcl7b, Bdkrb1, Bean1, Begain, Bend7, Best1, Best4, Bex2, Bfsp1, Bhlhe23, Bhlhe40, Bhlhe41, Bik, Bin1, Bloc1s3, Bltp3a, Bmf, Bnip1, Bnip5, Borcs6, Bphl, Bpifb1, Bpifb4, Brinp2, Brme1, Bsn, Btbd16, Btbd17, Btbd19 (PMID 33387578)
- Btc, Btg2, Btn1a1, Btnl2, C10h16orf89, C15h14orf93, C16h10orf71, C17h6orf52, C1ql3, C1qtnf2, C1rl, C20h6orf136, C2cd2l, C2cd4b, C2h1orf56, Miso1, C2h4orf17, C2h4orf33, C3ar1, C3h11orf91, C3h20orf144, C3h9orf50, C4a, C4bpa, Fam194c, C5h1orf159, C5h1orf216, C8g, Prmt2ip, C9, Cabp1, Cacna1b, Cacna1c, Cacna1d, Cacna1h, Cacna1s, Cadm2, Cage1, Calhm3, Calr3, Camk2a, Camk2n2, Camkmt, Capn11, Capn6, Capn9, Caprin2, Caps2, Ca11, Ca2, Ca4, Ca6, Ca8, Card19, Carf, Cars1, Caskin1, Casp12, Casp14, Casp4, Casq2, Castor1, Cat, Catsper2, Catsperd, Cbarp, Cblc, Cbr3, Cbr4, Cbs, Cbx4, Cby3, Ccdc116, Ccdc120, Ccdc122, Ccdc13, Ccdc142, Ccdc15, Odad3, Kash5, Ccdc158, Ccdc162, Ccdc180, Ccdc184, Ccdc187, Ccdc30, Ccdc42, Ccdc68, Ccdc7b, Ccdc78, Ccdc88b, Ccdc91, Ccin, Ccl19, Ccl2, Ccl20, Ccl25, Ccl3, Ccl5, Ccl7, Ccm2l, Ccnb1ip1, Ccno, Ccrl2, Ccser1, Ccser2, Cct8l2, Cd151, Cd164l2, Cd177, Cd200r1l, Cd209a, Cd244, Cd248, Cd27, Cd274, Cd28, Cd300lf, Cd302, Cd36l1, Cd52, Cd6, Cd7, Cd72, Cd74, Cd79a, Cd80, Cda, Cdc42ep3, Cdh10, Cdh13, Cdh15, Cdh16, Cdh18, Cdh22, Cdhr1, Cdhr2, Cdk18, Cdk2ap2, Cdk5r1, Cdk5r2, Cdkal1, Cdkl4, Cdnf, Cdpf1, Cdrt4, Cds1, Cds2, Cdyl2, Ceacam19 (PMID 33387578)
- Cebpa, Cebpd, Cel, Cemip, Cenpm, Cenpu, Cers3, Ces1a, Ces1c, Ces1f, Ces2g, Ces2i, Cesl1, Cfap157, Cfap161, Cfap20dc, Cfap251, Cfap418, Cfap43, Cfap70, Cfap74, Cfap77, Cfap95, Cfap96, Cfd, Cga, Cgref1, Cgrrf1, Ch25h, Chac1, Chd5, Chic2, Chpf, Chrdl2, Chrm1, Chrm3, Chrm4, Chrm5, Chrnb2, Chrne, Chst11, Chst12, Chst15, Chst2, Chsy3, Ciart, Cimap1a, Cimap2, Cimip2a, Cited4, Ciz1, Clba1, Clca2, Clca4l, Clca5, Clcn4, Clcn6, Clcn7, Cldn12, Cldn23, Cldn4, Clec10a, Clec2dl1, Clec4f, Clgn, Clhc1, Clic5, Cln3, Cln8, Clptm1, Clstn2, Clstn3, Clu, Cma1, Cmpk2, Cmtm2a, Cmtm8, Cnga1, Cnga4, Cngb1, Cnksr3, Cnmd, Cnnm1, Cnnm2, Cnnm4, Cnppd1, Cnpy2, Cnrip1, Cnst, Cntd1, Cntn1, Cntn2, Cntnap5b, Col11a1, Col15a1, Col17a1, Col20a1, Col22a1, Col24a1, Col6a5, Colq, Comt, Coq10a, Coq8a, Coro2a, Cox4i2, Cox6a2, Cox7a1, Cp, Cpa1, Cpa2, Cpb1, Cpeb1, Cpeb2, Cpeb3, Cpeb4, Cpne5, Cpne8, Cpped1, Cps1, Cpt1c, Cpxm1, Cracd, Cracdl, Cracr2b, Creb3l3, Creb5, Crebrf, Creg1, Creld1, Crem, Cripto, Crispld2, Crlf2, Crtam, Crtap, Cryba1, Cryba4, Cryga, Cryl1, Csf1, Csf2ra, Csf3, Csgalnact2, Csmd1, Csta, Ctcfl1, Cth, Ctnnd2, Ctns (PMID 33387578)
- Ctrb1, Cts7l2, Ctsd, Ctse, Ctsf, Ctsll3, Ctsml1, Cubn, Cutal, Cux2, Cwh43, Cx3cl1, Cx3cr1, Cxadrl1, Cxcl1, Cxcl10, Cxcl11, Cxcl16, Cxcr3, Cxcr4, Cyb561a3, Cyb5d2, Cygb, Cym, Cyp11a1, Cyp1a2, Cyp24a1, Cyp26a1, Cyp26c1, Cyp27a1, Cyp2ab1, Cyp2b1, Cyp2r1, Cyp2u1, Cyp39a1, Cyp3a2, Cyp3a62, Cyp4f1, Cyp4f17, Cyp4f37, Cyp4f39, Cyp4f4, Cyp4f5, Cyp4v3, Cyp4x1, Cyp51, Cysltr2, Cysrt1, Cystm1, Cyth3, Cyth4, Cytip, D2hgdh, Dagla, Dand5, Dapk3, Daw1, Dbp, Dcun1d3, Dcxr, Ddb2, Ddias, Ddit3, Ddit4l, Ddo, Ddr2, Ddrgk1, Ddx25, Ddx41, Ddx43, Ddx59, Decr2, Def6, Defb25, Defb30, Degs2, Depdc7, Desi1, Det1, Dgka, Dgkb, Dgkk, Dglucy, Dhcr7, Dhdh, Dhrs2, Dhrs3, Dhx34, Diras2, Diras3, Disc1, Disp2, Dkk2, Dkk3, Dkkl1, Dlg2, Dlgap1, Dlgap2, Dlk2, Dll4, Dmac2l, Dmp1, Dmrt2, Dmtn, Dnaaf1, Dnaaf3, Dnah1, Dnah5, Dnai2, Dnai3, Dnai7, Dnajb2, Dnajb9, Dnajc28, Dnajc3, Dnajc5b, Dnajc5g, Dnase1l3, Dnhd1, Doc2a, Dok5, Dok6, Dpp7, Dppa5, Dpt, Dpyd, Dram1, Drc3, Drd4, Drp2, Dscaml1, Dtwd1, Dtymk, Duox1, Duox2, Duoxa1, Duoxa2, Dus2, Dusp1, Dusp13b, Dusp15, Dusp16, Dusp2, Dusp23, Dusp26, Dusp29, Dusp5, Dusp6, Dusp7, Dusp8 (PMID 33387578)
- Dxo, Dydc2, Dync2i2, Dync2li1, Dynlrb2, Dynlt2b, Dynlt4, Dyrk1b, Dyrk3, Dysf, Ebf4, Ecel1, Echdc2, Echdc3, Ecscr, Eda2r, Edem2, Edn2, Ednra, Ednrb, Eef1a2, Eepd1, Efcab6, Efcc1, Efhc1, Efna2, Efs, Egfl7, Egr2, Egr3, Egr4, Eid2b, Eif2b3, Eif4ebp1, Eif5a2, Elapor1, Elf3, Elf5, Elfn2, Elmod3, Elovl3, Elovl4, Emilin3, Eml6, Emx1, Engase, Enho, Enkd1, Eno2, Enox2, Enthd1, Entpd1, Entpd2, Entpd5, Entpd6, Entrep2, Entrep3, Epas1, Hlf, Epc1, Epha2, Ephb6, Ephx1, Ephx2, Ephx3, Epor, Eps8l1, Eps8l3, Erbb2, Ereg, Erfe, Erg, Erich4, Erich6, Ern1, Ero1b, Erp27, Espnl, Esr1, Esrp1, Esrra, Ethe1, Etv5, Eva1b, Eva1c, Exoc3l1, Exoc3l2, Exph5, Extl1, Eya2, Eya4, F10, F7, Fa2h, Faap20, Fads6, Fam110b, Fam110c, Fam117a, Fam124a, Niban1, Fam131a, Fam131c, Fam13a, Vcf2, Fhip1a, Fam163a, Fam167a, Fam170b, Fam171b, Antkmt, Fam184b, Fam187b, Fam20a, Fam20c, Fam219a, Fam220a, Fam221a, Fam221b, Fam227a, Fam227b, Fam228a, Fam228b, Fam229a, Fam229b, Fam3b, Fam43a, Fam53a, Dipk1b, Dipk1c, Fam78a, Fance, Fars2, Fas, Faslg, Fastk, Fat2, Fat3, Faxc, Fbln5, Fbrsl1, Fbxl13, Fbxl16, Fbxl4, Fbxl6, Fbxl7, Fbxl8, Fbxo15, Fbxo16, Fbxo31, Fbxo32 (PMID 33387578)
- Fbxo41, Fbxo47, Fbxo6, Fbxw4, Fbxw5, Fcgbp, Fcgr2b, Fcgr3a, Fcgrt, Fchsd2, Fcmr, Fcrlb, Fetub, Fez1, Fgb, Fgd2, Fgf2, Fgf21, Fgf4, Fgf7, Fgfr1, Fggy, Fhad1, Fhl2, Fhl4, Fibcd1, Fitm1, Fiz1, Flacc1, Flcn, Flot1, Flrt2, Flt1, Flt4, Flywch1, Fmo5, Fnip2, Folh1, Folr1, Fos, Fosb, Fosl1, Foxc1, Foxd1, Foxd2, Foxf1, Foxk1, Foxl1, Foxl2, Foxq1, Foxred2, Fpr2l1, Frat2, Frey1, Frmd5, Frmd7, Frmpd1, Frmpd4, Fscn2, Fsip1, Fth1, Fthl17fl, Ftl1, Fundc2, Fut1, Fut4, Fut7, Fxyd2, Fyb1, Fyn, Fzd1, Fzd3, Fzd5, Fzd7, Fzd8, Fzd9, G0s2, G6pc1, G6pc3, Gaa, Gabbr2, Gabrb2, Gabrg3, Gabrp, Gabrr1, Gabrr2, Gadd45g, Gal3st4, Galm, Galnt13, Galnt14, Galnt18, Galnt3, Galnt6, Ganc, Garin1b, Gas2, Gatad1, Gatd1, Gbp1, Gbp2, Gbp4, Gbp5, Gbp7, Gbx1, Gcnt1, Gcnt7, Gdf1, Gdf15, Gdf5, Gdnf, Gdpd5, Gem, Gfer, Gfi1, Gfpt2, Gfra3, Ggct, Ggt6, Ghdc, Ghitm, Ghrhr, Gip, Gipc2, Gja10, Gja3, Gja4, Gjb2, Gjb4, Gjc3, Gjd2, Glmp, Glod5, Glra1, Glt8d2, Glyctk, Gmpr, Gna15, Gnat2, Gnb1l, Gng14, Gng4, Gng7, Gngt2, Gnmt, Gnpda2, Gnrh1, Gpank1, Gpatch3, Gpm6b (PMID 33387578)
- Gpnmb, Gpr132, Gpr137, Gpr146, Gpr150, Gpr155, Gpr165, Gpr17, Gpr174, Gpr18, Gpr19, Gpr27, Gpr3, Gpr87, Gprc5b, Gprc5d, Gprin1, Gpsm3, Gramd2a, Grap, Grb7, Grcc10, Greb1, Grhl3, Gria3, Gria4, Grid2, Grid2ip, Grik3, Grik4, Grin2a, Grin2d, Grina, Grk1, Grm1, Grm4, Grp, Grpr, Gsc, Gsg1, Gsr, Gsta1, Gsta4, Gsta6, Gstm1, Gstm3, Gstm4, Gsto2, Gstp1, Gstt1, Gtpbp3, Gtpbp6, Guca2a, Gucy1a2, Gzmbl3, H3f3al3, Haao, Hace1, Hamp, Hand1, Hap1, Hapln3, Hapln4, Harbi1, Has1, Has2, Hbegf, Hcar2, Hck, Hcn3, Hcn4, Hdac11, Hdac4, Hdac5, Hdc, Hddc3, Hdhd2, Hecw1, Hemgn, Hepacam, Herc6, Herpud1, Hes1, Hes2, Hes7, Hexim2, Hey2, Hgd, Hhex, Hic1, Hid1, Hint2, Hint3, Hip1r, Hivep3, Hk2, Hlcs, Hlx, Hm13, Hmgcl, Hmox1, Hmx3, Hnf1b, Hnf4a, Hook2, Hopx, Hoxa2, Hoxa3, Hoxa4, Hoxa5, Hoxa6, Hoxb13, Hoxb2, Hoxb4, Hoxc12, Hoxc13, Hoxd1, Hoxd3, Hpca, Hpcal1, Hpn, Hps4, Hrob, Hs1bp3, Hs3st1, Hs3st3a1, Hs3st3b1, Hs3st5, Hs3st6, Hs6st3, Hscb, Hsd11b2, Hsd17b1, Hsd17b11, Hsd17b13, Hsd17b14, Hsd17b3, Hsd3b7, Hsf4, Hspa1a, Hspa1b, Hspa1l, Hspa4l, Hspa5, Hspb8, Htatip2, Htr2a, Htr3a, Htr6, Htra1 (PMID 33387578)
- Hvcn1, Hyal1, Hyal3, Hyou1, Iars1, Iba57, Ica1, Ica1l, Icam1, Icam4, Id3, Id4, Ier3, Ier5l, Ifgga4l, Ifi27l2a, Ifit1, Ifit3, Ifnb1, Ifrd1, Ifrd2, Igfals, Igfbp6, Igsf23, Ikzf4, Il10, Il11, Il12a, Il12rb1, Il13ra2, Il15ra, Il17b, Il17f, Il17rd, Il18r1, Il19, Il1f10, Il20ra, Il23a, Il23r, Il24, Il36b, Il36g, Il4r, Il6, Il7, Il9r, Hacl2, Impdh2, Inafm1, Inava, Inhbe, Inpp4b, Inpp5d, Insig1, Insl3, Insr, Intu, Invs, Ip6k3, Ipcef1, Iqcc, Drc10, Irak1bp1, Irak2, Irak3, Irf2bp2, Irf5, Irf7, Irgc, Irs1, Irs2, Irx2, Irx6, Isl1, Islr2, Ism2, Itga10, Itga2b, Itga7, Itga8, Itga9, Itgal, Itgax, Itgb3, Itgb4, Itgb7, Itih1, Itih2, Itk, Itpk1, Itpka, Itpripl2, Itsn2, Izumo2, Jade1, Jag1, Jakmip1, Jam3, Jaml, Jdp2, Jmjd7, Josd2, Jun, Junb, Jund, Kank3, Kansl1l, Kat8, Katnal1, Kazald1, Kazn, Kbtbd11, Kbtbd7, Kcnab2, Kcnd3, Kcne4, Kcnf1, Kcng3, Kcnh1, Kcnh2, Rerg, Kcnip3, Kcnj4, Kcnj8, Kcnk1, Kcnk12, Kcnk13, Kcnma1, Kcnn1, Kcnn2, Kcnn3, Kcnn4, Kcnq5, Kcnt1, Kcnt2, Kctd13, Kctd19, Kctd4, Kdr, Keap1, Khk, Kiaa1549, Kiaa1614, Kics2, Kif17, Kif19, Kif1a, Kif21b, Kif26b, Kif27 (PMID 33387578)
- Kif9, Kirrel2, Kirrel3, Kit, Klc3, Klf1, Klf13, Klf15, Klf2, Klf4, Klf9, Klhdc1, Klhdc7a, Klhl10, Klhl21, Klhl22, Klhl24, Klhl26, Klhl32, Klhl33, Klhl40, Klk13, Klkb1, Klra2, Klrb1a, Klrb1b, Krt222, Krt23, Krt24, Krt40, Krt5, Krt72, Krt76, Krt80, Krt81, Krt82, Krt83, Krtap16-1, Krtap3-3, Krtcap2, Krtcap3, Ky, L3mbtl1, Lama2, Lama3, Lamc2, Lancl1, Lat, Layn, Lbx1, Lbx2, Lca5, Lcmt2, Lcn10, Lcn2, Lcn3, Lcp1, Lct, Lctl, Ldhd, Ldlr, Ldlrad1, Lefty1, Leg1, Lekr1, Lemd2, Lgi3, Lgmn, Lhfpl1, Lhfpl2, Lhfpl4, Lhx1, Lhx3, Lhx6, Lias, Lif, Lig4, Lim2, Lims2, Lin37, Lin7a, Lin7b, Lipg, Lipt2, Litaf, Lix1, Lkaaear1, Lmf1, Lmntd1, Lmntd2, Lmo1, Lmo2, Lmo4, Lmx1b, Lnp1, Loxl4, Lpar2, Lpar5, Lpcat2, Lpin1, Lpxn, Lrcol1, Lrfn3, Lrfn4, Lrig3, Lrp3, Lrp8, Lrrc10b, Lrrc15, Lrrc19, Lrrc23, Lrrc3, Lrrc36, Lrrc37a, Lrrc3c, Lrrc4, Lrrc4c, Lrrc51, Lrrc63, Lrrc69, Lrrc73, Lrrc74b, Lrrc75a, Lrrc8d, Lrrc9, Lrrd1, Lrriq3, Lrrn3, Lrsam1, Lsm10, Lsmem1, Lst1, Ltb4r, Ltb4r2, Ltk, Ly6d, Ly6g5b, Ly6h, Ly6i, Ly75, Lyl1, Lyn, Lynx1, Lypd1, Lypd10, Lypd3, Lyplal1, Lyrm1, Lyrm9, Lysmd3 (PMID 33387578)
- Lyz2, M1ap, Cfap91, Mab21l2, Macc1, Macrod1, Maf, Mafa, Mafb, Maff, Mafg, Mafk, Mag, Mageb7, Magel2, Mak, Mal, Mal2, Maml1, Maml2, Man1a1, Manf, Mansc1, Mansc4, Map2, Map3k10, Map3k4, Map3k7, Map3k7cl, Mapk7, Mapk8ip2, Mapre3, Marchf1, Marchf10, Marchf3, Mars1, Mas1, Mas1l, Mast1, Mat1a, Matn2, Mbd6, Mbnl2, Mboat4, Mc5r, Mcat, Mcemp1, Mcf2, Mcf2l, Mcoln1, Mcpt1, Mcpt3, Mcpt4, Mcrip1, Mcub, Mdfi, Mdh1b, Mdm2, Mdm4, Mef2b, Mef2c, Mef2d, Megf9, Mei1, Meioc, Mepce, Mesp1, Mest, Metrnl, Mettl15, Mettl21cl1, Mettl22, Mettl23, Mettl24, Mettl4, Mfng, Mfrp, Mfsd11, Slc68a1, MFSD14A, Mfsd2b, Slc33a2, Slc60a1, Slc60a2b, Mgat4e, Mgat4f, Mgat5, Mgme1, Mgmt, Mgst1, Mia2, Mib2, Micall2, Mill1, Minar2, Mindy4, Miox, Mipol1, Misp3, Mitf, Mknk1, Mlph, Mlycd, Mmab, Mmp10, Mmp15, Mmp19, Mmp2, Mmp27, Mnda, Mnt, Mocos, Mocs1, Mogat1, Mok, Morc1, Morn3, Mos, Mospd4, Mpg, Mpp3, Mpv17, Mr1, Mreg, Mrgbp, Mrgprg, Mri1, Mrm1, Mroh1, Mroh6, Mroh8, Mrps10, Mrps18b, Ms4a14, Ms4a7, Msantd1, Msantd3, Msantd5, Msc, Msgn1, Msh5, Mt1a, Mtfmt, Mtfp1, Mtg1, Mthfd2, Mthfr, Mthfsd, Mtm1, Mtnr1a (PMID 33387578)
- Mtss2, Mttp, Muc13, Muc20, Muc4, Mus81, Musk, Mvd, Mxd1, Mxi1, Mxra8, Mybl1, Mybpc2, Myc, Myh7b, Myl1, Myl10, Myl6l2, Myo16, Myo18b, Myo7b, Myoc, Myoz1, Myoz3, Mzb1, N4bp3, Naaa, Nabp1, Naglu, Nagpa, Nags, Naif1, Nalf2, Nampt, Nanos1, Nars1, Nat1, Nat8f3, Nat8l, Natd1, Nceh1, Ncf2, Nckap1l, Ndrg2, Ndst3, Neb, Nebl, Nectin1, Nectin4, Nefl, Nek11, Nek7, Nell2, Nes, Neu1, Neu2, Neurl2, Neurl3, Neurod4, Nfe2, Nfe2l1, Nfil3, Nfkbia, Nfkbib, Nfkbil1, Nfs1, Nfu1, Nhej1, Nhsl3, Niban3, Nicol1, Ninj1, Ninj2, Nipal1, Nipal2, Nipal4, Nit1, Nkpd1, Nkx1-2, Nkx2-2, Nkx2-4, Nkx6-1, Nle1, Nlgn1, Nlrc5, Nlrp10, Nlrp4al1, Nlrp6, Nmb, Nme4, Nme5, Nme6, Nmnat2, Nobox, Noct, Nod1, Nod2, Nodal, Nog, Nol3, Nol4, Nos2, Notch1, Notch3, Notum, Nox1, Noxa1, Npbwr1, Npc1, Npc1l1, Npdc1, Npepl1, Npffr1, Nphp4, Npm2, Nppa, Nppb, Npr2, Nprl2, Nprl3, Nptxr, Npy, Npy5r, Nqo1, Nr1d1, Nr1h2, Nr1h3, Nr2e1, Nr2e3, Nr3c2, Nr4a1, Nr4a3, Nr5a2, Nradd, Nrarp, Nrcam, Nrg1, Nrg2, Nrip2, Nrip3, Nrn1, Nrtn, Nrxn2, Nsg1, Nt5m, Nthl1, Ntmt2, Ntn1, Ntn3, Ntn5 (PMID 33387578)
- Ntng2, Ntpcr, Nudt17, Nudt18, Nudt6, Nudt8, Nudt9, Nufip2-ps1, Nuggc, Nup42, Nxnl1, Nxpe1, Oas1a, Oas1g, Oas1i, Oasl, Ocel1, Ociad2, Ocm, Odad4, Odc1, Odf1, Ogdhl, Olfm1, Olfm2, Olr1585, Oma1, Onecut1, Oprd1, Oprl1, Or2g25, Or2h15, Or52m2, Or5a3, Or7g24, Or8s8, Orai2, Osbp2, Osbpl6, Osgin1, Osr1, Ostm1, Ostn, Otogl, Otop2, Otos, Otub2, Otud1, Otud7a, Otulinl, P2rx2, P2rx4, P2rx5, P2rx6, P2ry1, P2ry12, Pabir2, Pabpc4l, Pabpc5, Padi1, Padi2, Padi4, Paics, Pak5, Palm3, Pam16, Pamr1, Panx1, Pappa, Paqr9, Pard6a, Parm1, Pars2, Pate3, Patl2, Pax1, Pax4, Pax6, Pax8, Pax9, Pbld1, Pbx4, Pc, Pcbp3, Pcdh12, Pcdh17, Pcdhga7, Pclo, Pcsk1n, Pcyt2, Pdcd5, Pde2a, Pde4b, Pde5a, Pde6d, Pde7b, Pdgfc, Pdgfd, Pdgfrb, Pdgfrl, Pdia5, Pdxkl1, Pdzk1ip1, Pdzph1, Pdzrn4, Peg3, Peli3, Per1, Per3, Pex10, Pex16, Pex26, Pex7, Pfkfb3, Pgap6, Pgbd5, Pgls, Pglyrp2, Pgrmc1, Pheta2, Phex, Phf24, Phf7, Phgdh, Phkg1, Phlda1, Phlda2, Phlda3, Phospho1, Phyhd1, Phyhip, Pi4k2b, Pidd1, Piezo2, Pigp, Pigr, Pigv, Pigz, Pih1d1, Pik3ap1, Pik3c2b, Pik3c2g, Pik3ip1, Pik3r5, Pink1, Pinlyp, Pip4p1, Pip5k1b, Pipox, Pir (PMID 33387578)
- Pitx1, Pitx2, Piwil2, Pkd2l1, Pkmyt1, Pknox2, Pla2g1b, Pla2g2e, Pla2g2f, Pla2g4b, Pla2g4d, Pla2g6, Pla2g7, Plaat5, Plac8l1, Plat, Plaur, Plcb1, Plcd4, Plch1, Plcl1, Plcxd1, Plcxd2, Pld1, Pld3, Pld4, Plekhm3, Plekho2, Plet1, Plg, Plin1, Plin4, Plk2, Plk3, Plk5, Pllp, Pln, Plpp7, Plppr2, Plppr3, Plppr5, Pltp, Plvap, Pmepa1, Pmm1, Pmvk, Pnkp, Pnliprp2, Pnmt, Pnpla3, Pnpla7, Pnpo, Poc5, Podnl1, Podxl2, Pof1b, Pofut1, Pold2, Pold4, Poll, Polr1has, Pomgnt2, Pon3, Por, Pou2af1, Pou2af3, Pou3f1, Pou6f1, Ppard, Pparg, Ppargc1a, Ppargc1b, Ppbp, Ppcdc, Ppcs, Ppdpf, Ppef1, Ppfia4, Ppial4g, Ppox, Ppp1r13l, Ppp1r14a, Ppp1r15a, Ppp1r15b, Ppp1r16b, Ppp1r27, Ppp1r35, Ppp1r3b, Ppp1r3c, Ppp1r3g, Pptc7, Slc66a1, Prag1, Prdm1, Prdm6, Prdm8, Prdm9, Prex2, Prickle2, Prkag3, Prkar1b, Prkce, Prkcq, Prkg2, Prnd, Prob1, Proc, Prok2, Prokr2, Proser2, Prps1l1, Prr18, Prr19, Prr30, Prr7, Prrg2, Prss21, Prss22, Prss36, Prss38, Prss44, Prss46, Prss48, Prss55, Prss56, Prtn3, Prxl2a, Prxl2b, Psat1, Psd, Psd2, Pskh1, Psph, Pstpip1, Pstpip2, Ptcd2, Ptgdr2, Ptges, Ptgr1, Ptgs1, Ptgs2, Ptk6, Ptpdc1, Ptpn2, Ptpn22, Ptpn6, Ptpn7, Ptpre, Ptprm, Ptprn (PMID 33387578)
- Ptprr, Ptprt, Ptprv, Ptrh1, Pwwp2b, Pycr1, Pzp2, Qrfprl, Qrich2, Qsox2, R3hdm2, R3hdml, Rab15, Rab20, Rab25, Rab39a, Rab3a, Rab3il1, Rabac1, Rabif, Rad23a, Rad51ap2, Rad52, Rad9b, Radil, Rap1gap, Rapgef5, Rasa3, Rasd1, Rasd2, Rasgef1a, Rasgrf1, Rasgrp1, Rasgrp4, Rasip1, Rassf6, Rassf8, Raver2, Rbfox3, Rbm11, Rbm15, Rbm38, Rbm47, Rbp2, Rcan2, Rd3, Rdh14, Rdh16, Reep1, Reep2, Reep6, Rell2, Relt, Rem1, Retsat, Rex1bd, Rflna, Rft1, Rftn2, Rfx2, RGD1559575, RGD1560775, Rgma, Rgn, Rgs14, Rgs2, Rgs22, Rgs9, Rhbdd3, Rhbdf2, Rho, Rhoj, Rhov, Rhpn1, Ribc1, Rimbp3, Rims1, Ring1, Rint1, Riok3, Ripk4, Ripply2, Rmdn1, Rnase10, Rnase11, Rnase9, Rnaseh2a, Rnasek, Rnaset2, Rnf14, Rnf151, Rnf157, Rnf166, Rnf169, Rnf183, Rnf185, Rnf207, Rnf208, Rnf217, Ropn1l, Rora, Rorb, Rpl10a, Rpl10a-ps1, Rpl13a, Rpl15l1, Rpl17-ps16, Rpl18a, Rpl28, Rpl31l15, Rpl37, Rpl37a, Rpl9, Rprm, Rps19, Rps2, Rps20, Rps4x-ps13, Rps6kl1, Rps8l1, Rpusd2, Rpusd3, Rragd, Rsad2, Rsph3, Rsph9, RT1-Bb, RT1-CE10, RT1-CE15, RT1-CE16, RT1-CE3, RT1-CE5, RT1-DMa, RT1-DMb, RT1-M6-1, RT1-N2, RT1-O1, RT1-S2, RT1-T18, Rtn4r, Runx1, Runx2, Rusf1, Rwdd3, Rxfp3, Rxrb, Rxylt1, Ryr1, S100a9, S1pr1 (PMID 33387578)
- S1pr3, Sac3d1, Sall1, Samd12, Samd4b, Saraf, Sars1, Sars2, Sash1, Sat1, Sat2, Saxo4, Sbno2, Sbspon, Scamp4, Scap, Scarf2, Sccpdh, Scd4, Scel, Scgb1c1, Scly, Scn1b, Scn2b, Scn7a, Scn8a, Scnn1a, Scpep1, Scrg1, Sct, Scube2, Sdcbp2, Sdf2l1, Sdk2, Sec1, Sec11c, Sectm1a, Sectm1b, Sele, Sema3b, Sema4b, Sema5b, Sema6b, Sema7a, Senp5, Serf1, Serhl2, Serp1, Serpina1, Serpina11, Serpina12, Serpina7, Serpina9, Serpinb12, Serpinb2, Serpinb7, Serpinb9b, Serpine1, Serpine2, Serpinf2, Serping1, Serpini1, Sertad2, Sesn2, Setbp1, Sez6, Sez6l2, Sfn, Sfxn1, Sfxn4, Sfxn5, Sgca, Sgcg, Sgms2, Sgpp1, Sgsm1, Sh2b3, Sh2d1b, Sh2d1b2, Sh2d2a, Sh2d7, Sh3rf2, Sh3rf3, Shank2, Shbg, Shc4, She, Shfl, Shisa2, Shisa3, Shisa4, Shisa8, Shisal2a, Shmt2, Shpk, Siah2, Siah3, Sigirr, Siglecf, Sik1, Sil1, Sipa1l2, Sirt3, Sirt4, Sirt5, Sit1, Six1, Six6os1, Skor1, Sla2, Slamf7, Slamf9, Slc12a4, Slc12a5, Slc12a8, Slc12a9, Slc13a3, Slc13a5, Slc15a4, Slc16a10, Slc16a11, Slc16a14, Slc16a5, Slc16a6, Slc16a8, Slc17a3, Slc17a4, Slc17a5, Slc17a7, Slc17a9, Slc18a1, Slc19a1, Slc19a2, Slc1a1, Slc1a4, Slc1a5, Slc1a6, Slc22a12, Slc22a18, Slc22a20, Slc22a23, Slc22a8, Slc23a2, Slc25a19, Slc25a22, Slc25a23, Slc25a27, Slc25a28, Slc25a33, Slc25a42 (PMID 33387578)
- Slc25a54, Slc26a7, Slc26a8, Slc26a9, Slc27a2, Slc27a4, Slc28a1, Slc28a3, Slc29a1, Slc2a1, Slc2a12, Slc2a13, Slc2a4, Slc2a6, Slc2a7, Slc2a8, Slc2a9, Slc30a3, Slc32a1, Slc33a1, Slc35a5, Slc35c2, Slc35e4, Slc35g1, Slc35g2, Slc36a1, Slc36a2, Slc36a3, Slc37a2, Slc38a3, Slc38a5, Slc38a7, Slc39a14, Slc39a4, Slc39a6, Slc3a2, Slc40a1, Slc41a2, Slc43a1, Slc43a2, Slc44a3, Slc44a4, Slc45a1, Slc45a3, Slc45a4, Slc46a3, Slc49a3, Slc49a4, Slc4a10, Slc4a11, Slc4a9, Slc50a1, Slc51b, Slc52a2, Slc52a3, Slc5a10, Slc5a11, Slc5a1l1, Slc5a4, Slc5a4b, Slc6a15, Slc6a2, Slc6a5, Slc6a7, Slc6a9, Slc7a1, Slc7a10, Slc7a11, Slc7a15, Slc7a4, Slc7a5, Slc7a7, Slc8a3, Slc9a5, Slc9a9, Slc9c1, Slpi, Slurp1, Smagp, Smco2, Smg9, Smim14, Smim17, Smim24, Smoc2, Smok, Smpd5, Smpdl3a, Smpx, Smtnl1, Smyd4, Snai2, Snap91, Snca, Sncb, Snip1, Snph, Sntb1, Snx20, Snx22, Snx8, Sobp, Socs1, Socs5, Sohlh1, Sorcs1, Sorcs2, Sord, Sowahc, Sox11, Sox17, Sox18, Sox2, Sox5, Sox8, Sp7, Sp8, Sp9, Spaca9, Spag4, Spag6, Spata17, Spata2, Spata31f1, Spatc1l, Spc24, Spdef, Spem1, Cby2, Spi1, Spib, Spice1, Spin2a, Spink4, Spink5, Spink8, Spire2, Spns3, Spock3, Spp1, Sprn, Spr-ps1, Spry1, Spryd7, Spsb2, Spta1, Sqstm1, Srgap1, Srm, Srms (PMID 33387578)
- Srrd, Srxn1, Ssmem1, Sstr1, Sstr2, Sstr3, Ssu72, St3gal4, St6galnac4, St7l, St8sia1, St8sia5, Stab2, Stac, Stag3, Stap2, Star, Stard5, Stbd1, Stc2, Stk17b, Stk32b, Stmn2, Stmn3, Stoml1, Stox1, Stpg1, Stpg2, Stra6l, Sts, Stx5, Styxl1, Styxl2, Sult1d1, Sult4a1, Sult6b2, Sumf2, Sun2, Supt3h, Surf2, Svep1, Svop, Svopl, Sybu, Syce1, Syn1, Syn2, Syn3, Synb, Syngap1, Syngr1, Syngr3, Synpo2, Sypl2, Sys1, Syt1, Syt10, Syt11, Syt12, Syt13, Syt17, Syt2, Syt3, Syt5, Syt8, Sytl1, Sytl2, Tac3, Tac4, Taco1, Taf4b, Tafa5, Tagln3, Tal2, Tamm41, Taok3, Tap1, Tap2, Tapbp, Tbc1d10c, Tbc1d2, Tbc1d8, Tbc1d9, Tbcel, Tbx2, Tbx21, Tbx22, Tbx4, Tbxas1, Tcaf1, Tcam1, Tceal3, Tceal6, Tceal7, Tchhl1, Tcirg1, Tcn2, Tcp11, Tctn1, Tdpoz2l4, Tdrd5, Tec, Tecr, Tecrl2, Tef, Tescl, Tex101, Tex12, Tex15, Tex21, Tex22, Tex26, Tex264, Tex38, Tfe3, Tfr2, Tgfa, Tgfb1, Tgm7, Th, Thap3, Thbs2, Them6, Thnsl1, Thnsl2, Thrsp, Tie1, Tifa, Timmdc1, Tinf2, Tkt, Tlcd1, Tlcd2, Tlcd3b, Tle6, Tlk1, Tll2, Tlnrd1, Tlr2, Tm2d3, Tm4sf19, Tm4sf20, Tm4sf4, Tm7sf2, Tmbim1, Tmc2, Tmc7, Tmc8, Tmcc2, Tmco1 (PMID 33387578)
- Tmco2, Tmco4, Tmco6, Tmed3, Tmeff1, Tmeff2, Tmem102, Tmem114, Tmem116, Tmem117, Tmem120a, Tmem120b, Tmem121, NEWGENE_1311937, Tmem139, Tmem140, Tmem143, Tmem145, Tmem150c, Tmem151b, Tmem154, Tmem161a, Tmem163, Tmem169, Tmem17, Tmem171, Sting1, Tmem175, Tmem179b, Tmem181, Tmem184a, Tmem198, Tmem200a, Tmem200b, Tmem200c, Tmem201, Tmem205, Tmem209, Tmem217, Tmem220, Tmem229b, Tmem231, Tmem235, Tmem243, Pgap4, Tmem248, Tmem252, Tmem255a, Tmem255b, Tmem266, Tmem267, Tmem268, Tmem278, Tmem30c, Tmem37, Tmem51, Tmem54, Tmem59l, Tmem62, Tmem63a, Tmem63b, Tmem71, Tmem74b, Tmem82, Tmem86a, Tmie, Tmigd3, Tmod2, Tmprss11a, Tmprss3, Tmprss4, Tmprss7, Tmub1, Tnfaip3, Tnfrsf11a, Tnfrsf18, Tnfrsf21, Tnfrsf26, Tnfrsf9, Tnfsf12, Tnfsf13b, Tnfsf15, Tnfsf18, Tnn, Tnni2, Tnp2, Tns4, Tob1, Tob2, Togaram2, Tom1, Top1, Topaz1, Tor2a, Tox, Tp53inp1, Tp73, Tpbgl, Tpgs1, Tppp, Tppp3, Tpsg1, Tpst1, Trabd, Trabd2b, Traf3ip2, Traf4, Trank1, Trhde, Trib1, Trib3, Trim10, Trim2, Trim29, Trim34, Trim45, Trim54, Trim63, Trim68, Trim71, Trim72, Trim80, Trim9, Triqk, Trmo, Trmt9b, Trpc2, Trpc3, Trpc4, Trpm1, Trpm2, Trpm4, Trpm8, Trpv1, Trpv2, Trpv3, Tsacc, Tsbp1, Tsga10ip, Tshr, Tsku, Tspan33, Tspyl5, Tssk5, Tsx, Ttbk1, Ttc17, Ttc28, Ttc29, Ttc33 (PMID 33387578)
